MNXR130360: reaction in the MetaNetX namespace

Reaction: 3alpha-Hydroxytibolone (MNXM166269) + NADP(+) (MNXM5) = tibolone (MNXM732655) + NADPH (MNXM738702)
Not balanced or not checked.
Compounds:
- 3alpha-Hydroxytibolone (MNXM166269; sabiorkM:26326)
- NADP(+) (MNXM5; chebi:58349), C21H25N7O17P3, charge -3, SMILES NC(=O)C1=CC=C[N+]([C@@H]2O[C@H](COP(=O)([O-])OP(=O)([O-])OC[C@H]3O[C@@H](N4C=NC5=C4N=CN=C5N)[C@H](OP(=O)([O-])[O-])[C@@H]3O)[C@@H](O)[C@H]2O)=C1
- tibolone (MNXM732655; chebi:32223), C21H28O2, charge 0, SMILES C#C[C@]1(O)CC[C@H]2[C@@H]3[C@H](C)CC4=C(CCC(=O)C4)[C@H]3CC[C@@]21C
- NADPH (MNXM738702; chebi:57783), C21H26N7O17P3, charge -4, SMILES NC(=O)C1=CN([C@@H]2O[C@H](COP(=O)([O-])OP(=O)([O-])OC[C@H]3O[C@@H](N4C=NC5=C4N=CN=C5N)[C@H](OP(=O)([O-])[O-])[C@@H]3O)[C@@H](O)[C@H]2O)C=CC1
EC numbers: 1.1.1

The same reaction in each source database:
- SABIO-RK 11262: NADPH + Tibolone = NADP+ + 3alpha-Hydroxytibolone
